A biosynthetic gene cluster
Organism: Beauveria bassiana ARSEF 2860 (NCBI taxon 655819)
Biosynthetic class: PKS
Locus: JH725181.1, positions 8391-54012
Annotation: completeness unknown, quality questionable.

Genes, in cluster order
- BBA_08174 (EJP62787.1): putative Heat-labile enterotoxin IIB, A chain
- BBA_08175 (EJP62788.1): evolved D-lactonohydrolase
- BBA_08176 (EJP62789.1): mitochondrial CorA family metal ion transporter
- BBA_08177 (EJP62790.1): cation transporter
- BBA_08178 (EJP62791.1): hydantoinase B/oxoprolinase
- BBA_08179 (EJP62792.1): polyketide synthase. predicted role: biosynthetic; domain order SAT - PKS_KS(Iterative-KS) - PKS_AT - PKS_DH2 - PP-binding - PP-binding
- BBA_08180 (EJP62793.1): MFS multidrug resistance transporter, putative. predicted role: transport
- BBA_08181 (EJP62794.1): fungal specific transcription factor
- BBA_08182 (EJP62795.1): FAD binding domain-containing protein. predicted role: biosynthetic, additional; domains DAO
- BBA_08183 (EJP62796.1): laccase 2
- BBA_08184 (EJP62797.1): glutathione-s-transferase. predicted role: biosynthetic, additional; domains GST_N_3, GST_C
- BBA_08185 (EJP62798.1): hypothetical protein
- BBA_08186 (EJP62799.1): integral membrane protein
- BBA_08187 (EJP62800.1): cell surface protein, putative

References: PMID 28193896, doi:10.1080/14786419.2014.924933

This cluster makes oosporein (MIBiG BGC0001720).

Compounds
- oosporein: C14H10O8, 306.0376 Da; SMILES CC1=C(O)C(=O)C(=C(O)C1=O)C1=C(O)C(=O)C(C)=C(O)C1=O; bioactivity: cytotoxic at 21.0 micromolar, antifungal at 35.0 micromolar, antibacterial at 2.0 micromolar; database ids npatlas:NPA019555